MNXR195961: reaction in the MetaNetX namespace

Reaction: tetracenomycin X = tetracenomycin A2
Not balanced or not checked.
Compounds:
- tetracenomycin X (MNXM1372101; chebi:32209), C24H22O11, charge 0, SMILES COC(=O)C1=C(C)C2=C(C=C1OC)C=C1C(=O)[C@@]3(O)[C@H](O)C(OC)=CC(=O)[C@@]3(OC)C(=O)C1=C2O
- tetracenomycin A2 (MNXM5942; chebi:32197), C23H18O8, charge 0, SMILES COC(=O)C1=C(OC)C=C2C=C3C(=O)C4=C(C(=O)C3=C(O)C2=C1C)C(O)=CC(OC)=C4

The same reaction in each source database:
- KEGG R06714: Tetracenomycin A2 <=> Tetracenomycin X
